Fletikumab (USAN/INN)
KEGG drug D11756

Properties
  Formula: C6494H10000N1728O2050S44
  Exact mass: 146399.9083
  Mol weight: 146490.17
  Type: Peptide Monoclonal antibody
  Sequence: (Heavy chain) QVQLVQSGAE VKRPGASVKV SCKASGYTFT NDIIHWVRQA PGQRLEWMGW INAGYGNTQY SQNFQDRVSI TRDTSASTAY MELISLRSED TAVYYCAREP LWFGESSPHD YYGMDVWGQG TTVTVSSAST KGPSVFPLAP CSRSTSESTA ALGCLVKDYF PEPVTVSWNS GALTSGVHTF PAVLQSSGLY SLSSVVTVPS SSLGTKTYTC NVDHKPSNTK VDKRVESKYG PPCPPCPAPE FLGGPSVFLF PPKPKDTLMI SRTPEVTCVV VDVSQEDPEV QFNWYVDGVE VHNAKTKPRE EQFNSTYRVV SVLTVLHQDW LNGKEYKCKV SNKGLPSSIE KTISKAKGQP REPQVYTLPP SQEEMTKNQV SLTCLVKGFY PSDIAVEWES NGQPENNYKT TPPVLDSDGS FFLYSRLTVD KSRWQEGNVF SCSVMHEALH NHYTQKSLSL SLGK (Light chain) AIQLTQSPSS LSASVGDRVT ITCRASQGIS SALAWYQQKP GKAPKLLIYD ASSLESGVPS RFSGSGSGTD FTLTISSLQP EDFATYYCQQ FNSYPLTFGG GTKVEIKRTV AAPSVFIFPP SDEQLKSGTA SVVCLLNNFY PREAKVQWKV DNALQSGNSQ ESVTEQDSKD STYSLSSTLT LSKADYEKHK VYACEVTHQG LSSPVTKSFN RGEC (Disulfide bridge: H22-H96, H141-L214, H154-H210, H233-H'233, H236-H'236, H268-H328, H374-H432, H'22-H'96, H'141-L'214, H'154-H'210 H'268-H'328, H'374-H'432, L23-L88, L134-L194, L'23-L'88, L'134-L'194)

Efficacy
  Antirheumatic, Anti-IL-20 antibody

Targets
  IL20

Pathways of the targets
  Cytokine-cytokine receptor interaction (hsa04060)
  JAK-STAT signaling pathway (hsa04630)

Classification
  Target-based classification of drugs > Signaling molecules and receptors > Cytokines > Interleukins > IL20

Comment
  Treatment of rheumatoid arthritis

Cross-references
  CAS: 1357158-22-5
  PubChem: 405226622
